Regulon: ModE2 regulon
Species: Paracoccus denitrificans PD1222
Database: RegPrecise 3
Biological process: Molybdenum homeostasis
Effector: Molybdate
Regulator family: ModE
Regulator locus tag: Pden_2664
Regulog: ModE2 - Rhodobacterales
Regulator type: Transcription factor
Regulation mode: repressor (activator)
Size: 3 genes in 1 operons
Method: comparative genomics reconstruction; positions are relative to the first gene's start codon

Regulated operons:
- Pden_2665-modB-Pden_2667. Site: GTTATGTCCGTTTGAACATAAT at -37 (score 5.2). Genes: Pden_2665: Molybdenum ABC transporter, periplasmic molybdenum-binding protein ModA (TC 3.A.1.8.1); modB (Pden_2666): Molybdate ABC transporter, permease protein; Pden_2667: Molybdenum transport ATP-binding protein ModC (TC 3.A.1.8.1).
